Organism: Homo sapiens
EC: 2.7.7.7
Location: Nucleus
General function: Involved in damaged DNA binding
Specific function: DNA polymerase specifically involved in DNA repair. Plays an important role in translesion synthesis, where the normal high fidelity DNA polymerases cannot proceed and DNA synthesis stalls. Plays an important role in the repair of UV-induced pyrimidine dimers. Depending on the context, it inserts the correct base, but causes frequent base transitions and transversions. May play a role in hypermutation at immunoglobulin genes. Forms a Schiff base with 5'-deoxyribose phosphate at abasic sites, but does not have lyase activity. Targets POLI to replication foci.
Domains: IMS (PF00817), IMS_C (PF11799)

Reactions:
Deoxynucleoside triphosphate + DNA(n) = Pyrophosphate + DNA(n + 1) (experimental data)

Associated metabolites:
Magnesium; Manganese; Pyrophosphate; dCTP; Thymidine 5'-triphosphate; dGTP; Deoxyadenosine triphosphate; Phosphate; Schiff base

Pathways:
Fanconi anemia pathway (map03460)

Gene Ontology:
Biological process: DNA replication; DNA synthesis involved in DNA repair; pyrimidine dimer repair; postreplication repair; regulation of DNA repair; response to UV-C
Cellular component: nucleoplasm; cytoplasm
Function: binding; catalytic activity; transferase activity; transferase activity, transferring phosphorus-containing groups; nucleic acid binding; damaged dna binding; dna-directed dna polymerase activity; dna polymerase activity; dna binding; nucleotidyltransferase activity
Molecular function: damaged DNA binding; metal ion binding; DNA-directed DNA polymerase activity
Process: dna repair; macromolecule metabolic process; cellular macromolecule metabolic process; dna metabolic process; metabolic process

References:
PMID 14574404, PMID 15489334, PMID 18669648, PMID 17081983, PMID 17924679, PMID 16959974, PMID 10385124, PMID 10398605, PMID 11032022, PMID 11743006, PMID 11376341, PMID 12606586, PMID 14630940, PMID 12644469, PMID 14734526, PMID 15149598, PMID 11121129, PMID 11773631

Protein: DNA polymerase eta (gene POLH, UniProt Q9Y253, HMDBP00957, locus 6p21.1); also called RAD30 homolog A, Xeroderma pigmentosum variant type protein